A glycan

[Properties]
* Composition: (Ala)1 (DAG)1 (Gal)2 (Glc)1 (Gro)2 (*)1 (P)2

[Pathways]
* Teichoic acid biosynthesis (map00552)

The glycan described above: (Ala)1 (DAG)1 (Gal)2 (Glc)1 (Gro)2 (*)1 (P)2
KEGG glycan G13193

[References]
* Percy MG and Grundling A. Lipoteichoic acid synthesis and function in gram-positive bacteria. Annu Rev Microbiol 68:81-100 (2014) PMID:24819367
